2-(5Z,8Z,11Z,14Z-eicosatetraenoyl)-sn-glycero-3-phosphate (cpd40970) in ModelSEED biochemistry

formula C23H37O7P, charge -2; SMILES CCCCC/C=C\C/C=C\C/C=C\C/C=C\CCCC(=O)O[C@H](CO)COP(=O)([O-])[O-]; InChIKey BDCFJMBXZCIVRH-NZRYSPDRSA-L

Synonyms: (2R)-3-hydroxy-2-[(5Z,8Z,11Z,14Z)-icosa-5,8,11,14-tetraenoyloxy]propyl phosphate; 2-(5Z,8Z,11Z,14Z)-icosatetraenoyl-sn-glycero-3-phosphate(2-); 2-arachidonoyl-sn-glycerol 3-phosphate; 2-arachidonoyl-LPA

MetaCyc CPD-22226; ChEBI 78209

Formed in:
- H2O + 2-(5Z,8Z,11Z,14Z)-eicosatetraenoyl-sn-glycero-3-phosphocholine => H+ + Choline + 2-(5Z,8Z,11Z,14Z-eicosatetraenoyl)-sn-glycero-3-phosphate (rxn51384)
- ATP + 2-Arachidonoylglycerol <=> ADP + H+ + 2-(5Z,8Z,11Z,14Z-eicosatetraenoyl)-sn-glycero-3-phosphate (rxn51704)
- H2O + a 1-acyl-2-(5Z,8Z,11Z,14Z)-eicosatetraenoyl-sn-glycero-3-phosphate <=> Fatty-Acids + 2-(5Z,8Z,11Z,14Z-eicosatetraenoyl)-sn-glycero-3-phosphate (rxn57950)
- H2O + 1-octadecanoyl-2-(5Z,8Z,11Z,14Z-eicosatetraenoyl)-sn-glycero-3-phosphate => H+ + ocdca + 2-(5Z,8Z,11Z,14Z-eicosatetraenoyl)-sn-glycero-3-phosphate (rxn60006)
Consumed in:
- H2O + 2-(5Z,8Z,11Z,14Z-eicosatetraenoyl)-sn-glycero-3-phosphate => Phosphate + 2-Arachidonoylglycerol (rxn60474)